# Glycylglycine
KEGG compound C02037
Also called: N-Glycylglycine

[Properties]
- Formula: C4H8N2O3
- Exact mass: 132.0535
- Mol weight: 132.12

[Reactions]
- 2,5-Dioxopiperazine + H2O <=> Glycylglycine (R03810, EC 3.5.2.13)

[Cross-references]
- CAS: 556-50-3
- PubChem: 5129
- ChEBI: 17201
- PDB-CCD: GG0[PDBj]
- J-GLOBAL: J2.659J
